Compound: 1,2-Dichloropropane
KEGG compound C19034

Properties:
* Formula: C3H6Cl2
* Exact mass: 111.9847
* Mol weight: 112.98

Classification:
* Pesticides > Obsolete pesticides > Others > Fumigants

Cross-references:
* CAS: 78-87-5
* PubChem: 124489706
* ChEBI: 82163
